ModelSEED model template for human. Each reaction is followed by the functional roles that bring it into a model.

L-Arginine <=> D-Arginine (rxn00406; conditional)
H2O + D-Arginine <=> Urea + D-Ornithine (rxn01779; conditional)
H2O + O2 + D-Ornithine <=> NH3 + H2O2 + 2-Oxo-5-aminovalerate (rxn01778; conditional)
Ornithine <=> D-Ornithine (rxn00472; conditional)
D-Ornithine <=> 2,4-Diaminopentanoate (rxn01780; conditional)
  requires: D-ornithine 4,5-aminomutase (EC 5.4.3.5)
H2O + NAD + 2,4-Diaminopentanoate <=> NADH + NH3 + H+ + 2-Amino-4-oxopentanoate (rxn02930; conditional)
H2O + NADP + 2,4-Diaminopentanoate <=> NADPH + NH3 + H+ + 2-Amino-4-oxopentanoate (rxn02931; conditional)
H2O + O2 + D-Arginine <=> NH3 + H2O2 + 2-Oxo-5-guanidinopentanoate (rxn02091; conditional)
D-Ornithine + 2-Oxo acid <=> 2-Oxo-5-aminovalerate + D-Amino acid (rxn06168; conditional)
  requires: D-amino-acid transaminase (EC 2.6.1.21)
D-Arginine + 2-Oxo acid <=> 2-Oxo-5-guanidinopentanoate + D-Amino acid (rxn06281; conditional)
  requires: D-amino-acid transaminase (EC 2.6.1.21)

These steps belong to the pathway D-Arginine and D-ornithine metabolism.